Enzyme class EC 3.4.11.-: Hydrolases > Acting on peptide bonds (peptidases) > Aminopeptidases

Members:

- EC 3.4.11.1: leucyl aminopeptidase. Release of an N-terminal amino acid, Xaa-|-Yaa-, in which Xaa is preferably Leu, but may be other amino acids including Pro although not Arg or Lys, and Yaa may be Pro. Amino acid amides and methyl esters are also readily hydrolyzed, but rates on arylamides are exceedingly low
- EC 3.4.11.2: membrane alanyl aminopeptidase. Release of an N-terminal amino acid, Xaa-|-Yaa- from a peptide, amide or arylamide. Xaa is preferably Ala, but may be most amino acids including Pro (slow action). When a terminal hydrophobic residue is followed by a prolyl residue, the two may be released as an intact Xaa-Pro dipeptide
- EC 3.4.11.3: cystinyl aminopeptidase. Release of an N-terminal amino acid, Cys-|-Xaa-, in which the half-cystine residue is involved in a disulfide loop, notably in oxytocin or vasopressin. Hydrolysis rates on a range of aminoacyl arylamides exceed that for the cystinyl derivative, however
- EC 3.4.11.4: tripeptide aminopeptidase. Release of the N-terminal residue from a tripeptide
- EC 3.4.11.5: prolyl aminopeptidase. Release of N-terminal proline from a peptide
- EC 3.4.11.6: aminopeptidase B. Release of N-terminal Arg and Lys from oligopeptides when P1' is not Pro. Also acts on arylamides of Arg and Lys
- EC 3.4.11.7: glutamyl aminopeptidase. Release of N-terminal glutamate (and to a lesser extent aspartate) from a peptide
- EC 3.4.11.8: Transferred entry: 3.4.19.3 (pyroglutamyl-peptidase I)
- EC 3.4.11.9: Xaa-Pro aminopeptidase. Release of any N-terminal amino acid, including proline, that is linked to proline, even from a dipeptide or tripeptide
- EC 3.4.11.10: bacterial leucyl aminopeptidase. Release of an N-terminal amino acid, preferentially leucine, but not glutamic or aspartic acids
- EC 3.4.11.11: Deleted entry
- EC 3.4.11.12: Deleted entry
- EC 3.4.11.13: clostridial aminopeptidase. Release of any N-terminal amino acid, including proline and hydroxyproline, but no cleavage of Xaa-|-Pro
- EC 3.4.11.14: cytosol alanyl aminopeptidase. Release of an N-terminal amino acid, preferentially alanine, from a wide range of peptides, amides and arylamides
- EC 3.4.11.15: aminopeptidase Y. Preferentially, release of N-terminal lysine
- EC 3.4.11.16: Xaa-Trp aminopeptidase. Release of a variety of N-terminal residues (especially glutamate and leucine) from peptides, provided tryptophan (or at least phenylalanine or tyrosine) is the penultimate residue. Also acts on Glu-|-Trp, Leu-|-Trp and a number of other dipeptides
- EC 3.4.11.17: tryptophanyl aminopeptidase. an N-terminal L-tryptophanyl-L-alpha-aminoacyl-[peptide] + H2O = an N-terminal L-alpha-aminoacyl-[peptide] + L-tryptophan
- EC 3.4.11.18: methionyl aminopeptidase. Release of N-terminal amino acids, preferentially methionine, from peptides and arylamides
- EC 3.4.11.19: D-stereospecific aminopeptidase. Release of an N-terminal D-amino acid from a peptide, Xaa-|-Yaa-, in which Xaa is preferably D-Ala, D-Ser or D-Thr. D-amino acid amides and methyl esters also are hydrolyzed, as is glycine amide
- EC 3.4.11.20: aminopeptidase Ey. Differs from other aminopeptidases in broad specificity for amino acids in the P1 position and the ability to hydrolyze peptides of four or five residues that contain Pro in the P1' position
- EC 3.4.11.21: aspartyl aminopeptidase. Release of an N-terminal aspartate or glutamate from a peptide, with a preference for aspartate
- EC 3.4.11.22: aminopeptidase I. Release of an N-terminal amino acid, preferably a neutral or hydrophobic one, from a polypeptide. Aminoacyl-arylamides are poor substrates
- EC 3.4.11.23: PepB aminopeptidase. Release of an N-terminal amino acid, Xaa, from a peptide or arylamide. Xaa is preferably Glu or Asp but may be other amino acids, including Leu, Met, His, Cys and Gln
- EC 3.4.11.24: aminopeptidase S. Release of an N-terminal amino acid with a preference for large hydrophobic amino-terminus residues
- EC 3.4.11.25: beta-peptidyl aminopeptidase. Cleaves N-terminal beta-homoamino acids from peptides composed of 2 to 6 amino acids
- EC 3.4.11.26: intermediate cleaving peptidase 55. The enzyme cleaves the 36-Pro-Pro-37 bond of cysteine desulfurase (EC 2.8.1.7) removing three amino acid residues (Tyr-Ser-Pro) from the N-terminus after cleavage by mitochondrial processing peptidase
- EC 3.4.11.27: archaeal arginyl aminopeptidase. an N-terminal L-arginyl-L-aminoacyl-[protein] + H2O = an N-terminal L-alpha-aminoacyl-[protein] + L-arginine
- EC 3.4.11.n1: Transferred entry: 3.4.11.24 (aminopeptidase S)
